P uptake (cyanobacteria)

Functional roles, each with the reactions it catalyses.

Alkaline phosphatase (EC 3.1.3.1)
  rxn00743: H2O + Glycerone-phosphate => Phosphate + Glycerone
  rxn02166: H2O + 4-Nitrophenyl phosphate => Phosphate + PNP
  rxn03167: 3 H2O + 7,8-Dihydroneopterin 3'-triphosphate => 3 Phosphate + 2 H+ + Dihydroneopterin
Phosphate ABC transporter, periplasmic phosphate-binding protein PstS (TC 3.A.1.7.1)
  rxn05145: H2O [inside] + ATP [inside] + Phosphate [outside] => ADP [inside] + 2 Phosphate [inside] + H+ [inside]
Phosphate transport ATP-binding protein PstB (TC 3.A.1.7.1)
  rxn05145: H2O [inside] + ATP [inside] + Phosphate [outside] => ADP [inside] + 2 Phosphate [inside] + H+ [inside]
Phosphate transport system permease protein PstC (TC 3.A.1.7.1)
  rxn05145: H2O [inside] + ATP [inside] + Phosphate [outside] => ADP [inside] + 2 Phosphate [inside] + H+ [inside]

Class: Phosphorus Metabolism